Curated chemical-gene interactions, Comparative Toxicogenomics Database
Organism: Homo sapiens

The compound results in decreased activity of protein:
- ABCB11, ABCB4 (PMID 28437613)
- CYP1A1, CYP1B1 (PMID 33814510)

Compound: benziodarone (MeSH C058702)
